Phosphoglycerate mutase 1 (Broad-specificity phosphatase YOR283W, YOR283W, UniProt Q12040)

Organism: Saccharomyces cerevisiae S288C
EC: 3.1.3.-

Function
Metal-independent phosphatase active against a broad range of phosphorylated substrates including nucleoside tri- and diphosphates, phosphorylated organic acids, and amino acids. Shows no activity against phytic acid, phosphorylated carbohydrates, and nucleoside monophosphates.

Reactions catalysed
2,3-Diphosphoglyceric acid + Water <=> 3-Phosphoglyceric acid + Phosphate